Reaction: H2O + 1-(1-Alkenyl)-sn-glycero-3-phosphoethanolamine <-> Aldehyde + sn-Glycero 3-phosphoethanolamine (SABIO-RK)
Pathways: Ether lipid metabolism; Glycerophospholipid metabolism; Metabolic pathways
KEGG Reaction: R03415
MetaNetX Reaction: MNXR148146

Rattus norvegicus: alkenylglycerophosphoethanolamine hydrolase (EC 3.3.2.2). Source: Identification and characterization of alkenyl hydrolase (lysoplasmalogenase) in microsomes and identification of a plasmalogen-active phospholipase A2 in cytosol of small intestinal epithelium (PMID 10064898).
  - H2O + 1-(1-Alkenyl)-sn-glycero-3-phosphoethanolamine => Aldehyde + sn-Glycero 3-phosphoethanolamine; tissue gastrointestinal tract; pH 7.2, 37 °C; concentration(1-(1-Alkenyl)-sn-glycero-3-phosphoethanolamine) 0 to 0.00028 M, specific enz. activity 1.167e-06 mol s^-1 g^-1, Km(1-(1-Alkenyl)-sn-glycero-3-phosphoethanolamine) 4.5e-05 M, Vmax 1.817e-10 mol/s, concentration(unknown compound) 0.16 mg/ml
Rattus norvegicus: alkenylglycerophosphoethanolamine hydrolase (EC 3.3.2.2), Tmem86b (B0BNF0). Source: Solubilization, purification and characterization of lysoplasmalogen alkenylhydrolase (lysoplasmalogenase) from rat liver microsomes (PMID 2930768).
  - H2O + 1-(1-Alkenyl)-sn-glycero-3-phosphoethanolamine => Aldehyde + sn-Glycero 3-phosphoethanolamine; tissue liver; pH 6.9, 37 °C; concentration(unknown compound) 0.0005 mg/ml, concentration(1-(1-Alkenyl)-sn-glycero-3-phosphoethanolamine) 4e-05 M, Km(1-(1-Alkenyl)-sn-glycero-3-phosphoethanolamine) 4.2e-05 M, Vmax 0.0002267 mol s^-1 g^-1
Rattus norvegicus: alkenylglycerophosphoethanolamine hydrolase (EC 3.3.2.2), Tmem86b (B0BNF0). Source: Liberation of free aldehyde from 1-(1-alkenyl)-sn-glycero-3-phosphoethanolamine (lysoplasmalogen) by rat liver microsomes (PMID 7239443).
  - 1-(1-Alkenyl)-sn-glycero-3-phosphoethanolamine + H2O => Aldehyde + sn-Glycero 3-phosphoethanolamine; tissue liver; rate law Michaelis-Menten; pH 7.1, 37 °C; concentration(1-(1-Alkenyl)-sn-glycero-3-phosphoethanolamine) 3.3e-05 to 0.0007 M, concentration(unknown compound) 0.13 mg/ml, Km(1-(1-Alkenyl)-sn-glycero-3-phosphoethanolamine) 0.000166 M